ADAP1 (ArfGAP with dual PH domains 1)
Signalling relations curated in SPIKE. Organism: Homo sapiens.

- Interacts with: CSNK1A1 [PMID 12062430]; ANP32A (IP) [PMID 16713569]; SF3A3 (IP) [PMID 16189514]; NUCLEOLIN (IP) [PMID 16189514]; SRSF2 (IP) [PMID 16713569]; PSME3 (IP) [PMID 16169070, 16713569]; PRKCI (IP) [PMID 16189514]; PRKCZ (IP) [PMID 16189514]